RHEA:73783: tardioxopiperazine A + dimethylallyl diphosphate = echinulin + diphosphate

Left side:
- tardioxopiperazine A: CHEBI:193007; formula C24H31N3O2, charge 0; SMILES C=CC(C)(C)c1[nH]c2ccc(CC=C(C)C)cc2c1C[C@@H]1NC(=O)[C@H](C)NC1=O
- dimethylallyl diphosphate [prenyl diphosphate(3−)]: CHEBI:57623; formula C5H9O7P2, charge -3; SMILES CC(C)=CCOP(=O)([O-])OP(=O)([O-])[O-]
Right side:
- echinulin: CHEBI:68193; formula C29H39N3O2, charge 0; SMILES C=CC(C)(C)c1[nH]c2c(CC=C(C)C)cc(CC=C(C)C)cc2c1C[C@@H]1NC(=O)[C@H](C)NC1=O
- diphosphate [diphosphate(3−)]: CHEBI:33019; formula HO7P2, charge -3; SMILES O=P([O-])([O-])OP(=O)([O-])O
Reaction SMILES (left to right): C=CC(C)(C)C1=C(C[C@@H]2NC(=O)[C@H](C)NC2=O)C2=CC(CC=C(C)C)=CC=C2N1.CC(C)=CCOP(=O)([O-])OP(=O)([O-])[O-]>>C=CC(C)(C)/C1=C(\C[C@@H]2NC(=O)[C@H](C)NC2=O)C2=CC(CC=C(C)C)=CC(CC=C(C)C)=C2N1.O=P([O-])([O-])OP(=O)([O-])O
Status: approved, chemically balanced.

Enzymes curated in Swiss-Prot (3 proteins, 3 organisms):
- Aspergillus ruber (Eurotium rubrum): echPT2, Echinulin prenyltransferase 2 (A0A2D1VNM2; physiological direction left-to-right; experimental; PMID:29072465, PMID:33381959)
- Aspergillus ruber (strain CBS 135680): echPT2, Echinulin prenyltransferase 2 (A0A017SPL2; physiological direction left-to-right; experimental; PMID:29072465, PMID:33381959)
- Aspergillus cristatus (Chinese Fuzhuan brick tea-fermentation fungus) (Eurotium cristatum): criF, Prenyltransferase criF (A0A1E3B0S1; physiological direction left-to-right; by similarity)

Literature: PMID:29072465, PMID:33381959
